A KEGG ortholog group

Diseases
Congenital disorders of glycosylation type II (H00119)
Saul-Wilson syndrome (H03024)

Functional classification
KEGG Orthology (KO) > Brite Hierarchies > Protein families: genetic information processing > Membrane trafficking
Membrane trafficking > Endosome - Golgi transport > Tethering complex > Conserved oligomeric Golgi (COG) complex

This ortholog is conserved oligomeric Golgi complex subunit 4.
KEGG ortholog K20291
Symbol: COG4, COD1

Genes in model organisms
Homo sapiens (human): COG4
Mus musculus (house mouse): Cog4
Drosophila melanogaster (fruit fly): Cog4
Caenorhabditis elegans (nematode): cogc-4
Saccharomyces cerevisiae (budding yeast): COG4
Arabidopsis thaliana (thale cress): AT4G01395, AT4G01400
Rattus norvegicus (rat): Cog4
Danio rerio (zebrafish): cog4
Schizosaccharomyces pombe (fission yeast): cog4
Oryza sativa japonica (Japanese rice): 9267023, 9267240, 9271537

References
Loh E and Hong W. Sec34 is implicated in traffic from the endoplasmic reticulum to the Golgi and exists in a complex with GTC-90 and ldlBp. J Biol Chem 277:21955-61 (2002) doi:10.1074/jbc.M202326200
